An enzyme

[Reaction]
* kanosamine 6-phosphate + H2O = kanosamine + phosphate

[Reactions in KEGG]
* Kanosamine 6-phosphate + H2O <=> Kanosamine + Orthophosphate (R10547)

[Substrates]
* kanosamine 6-phosphate; H2O

[Products]
* kanosamine; phosphate

[Pathways]
* Biosynthesis of various antibiotics (map00998)
* Metabolic pathways (map01100)
* Biosynthesis of secondary metabolites (map01110)

The enzyme described above: kanosamine-6-phosphate phosphatase
EC 3.1.3.92
Class: Hydrolases > Acting on ester bonds > Phosphoric-monoester hydrolases
Systematic name: kanosamine-6-phosphate phosphohydrolase
Also called: ntdB (gene name)

[Comment]
* The enzyme, found in the bacterium Bacillus subtilis, is involved in a kanosamine biosynthesis pathway.

[Orthologs]
* kanosamine-6-phosphate phosphatase (ntdB, K18654)

[History]
* EC 3.1.3.92 created 2013

[References]
* Vetter ND et al. A previously unrecognized kanosamine biosynthesis pathway in Bacillus subtilis. J Am Chem Soc 135:5970-3 (2013) PMID:23586652
